Caption: Catabolic pathway and gene organization for hydroxycinnamic acid degradation in P. putida F1. fcs encodes feruloyl-CoA synthetase, ech encodes an enoyl-CoA hydratase/aldolase and vdh encodes vanillin dehydrogenase. The three genes are located in a cluster with a marR-type repressor gene (hcaR) located upstream and divergently transcribed. The gene names and corresponding locus tag numbers are indicated, and the correspondingly coloured arrows in the pathway indicate the reactions catalyzed by each enzyme. The intermediates in hydroxycinnamic acid degradation are further degraded, as indicated, via the β-ketoadipate pathway. The intermediates vanillin, vanillate, 4-hydroxybenzoate and protocatechuate are sensed by the methyl-accepting chemotaxis protein PcaY []. The expression of pcaY is coordinately controlled with catabolic genes for the conversion of protocatechuate to TCA cycle intermediates by the transcriptional activator PcaR when sufficient β-ketoadipate accumulates [].
Paper: Pseudomonas putida F1 uses energy taxis to sense hydroxycinnamic acids. Jonathan G. Hughes, et al. Microbiology. 2017 Oct;163(10):1490-1501. PMC5845576, F1
Pathway figure: Catabolic pathway and gene organization for hydroxycinnamic acid degradation in P
